N(7)-methylguanine-tRNA biosynthesis in Haemophilus influenzae (strain ATCC 51907 / DSM 11121 / KW20 / Rd)

Class: tRNA modification

Member: tRNA (guanine-N(7)-)-methyltransferase, gene trmB (HI_0340), UniProt P44648, EC 2.1.1.33
  guanosine(46) in tRNA + S-adenosyl-L-methionine = N(7)-methylguanosine(46) in tRNA + S-adenosyl-L-homocysteine [RHEA:42708]
  Evidence for the pathway: by sequence model
